Regulon: CggR regulon
Species: Lactobacillus salivarius subsp. salivarius UCC118
Database: RegPrecise 3
Biological process: Glycolysis
Effector: Fructose-1,6-bisphosphate
Regulator family: SorC
Regulator locus tag: LSL_1167
Regulog: CggR - Lactobacillaceae
Regulator type: Transcription factor
Regulation mode: repressor
Size: 5 genes in 1 operons
Method: comparative genomics reconstruction; positions are relative to the first gene's start codon

Regulated operons:
Operon cggR-gap-pgk-tpiA-enoA1
  Site: TGCGCGAGGAAGTAGAGTTGATTGAGTCAATCGTTCC at 1 (score 6.8)
  cggR (LSL_1167): Transcriptional regulator of central glycolytic gene, SorC family
  gap (LSL_1166): NAD-dependent glyceraldehyde-3-phosphate dehydrogenase (EC 1.2.1.12)
  pgk (LSL_1165): Phosphoglycerate kinase (EC 2.7.2.3)
  tpiA (LSL_1164): Triosephosphate isomerase (EC 5.3.1.1)
  enoA1 (LSL_1163): Enolase (EC 4.2.1.11)
